SKG6 (SGD:S000001192)
GO-CAM causal activity model. Organism: Saccharomyces cerevisiae S288C.

Annotated activities:
- SKG6 acts in negative regulation of mitotic cytokinesis [mutant phenotype: PMID 16816427]
- SKG6 has no recorded molecular function [no data found: GO_REF:0000015]
Other statements:
- SKG6 (located in cell periphery) [direct assay: PMID 16314687]
- SKG6 (located in cellular bud neck) [direct assay: PMID 11489916]
- SKG6 (located in cellular bud tip) [direct assay: PMID 16314687]
- SKG6 (located in incipient cellular bud site) [direct assay: PMID 16314687]
- SKG6 (located in membrane) [direct assay: PMID 16314687]